Candidate Homo sapiens genes, from OCR of the figure and alias matching: CDH1, FZR1, ACTA1, TJP1, S100A4, ATL1, AIFM2, ITK, SLC22A3, TGFB1, TGFB2, TGFB3, AKT1, AKT2, AKT3, WNT1, WNT2, WNT2B, WNT3, WNT3A, WNT4, WNT6, WNT7A, WNT7B, WNT8A, WNT8B, WNT9A, WNT9B, WNT10A, WNT10B, WNT11, WNT16, WNT5A, WNT5B, RHOA, KRAS, HRAS, NRAS, SNAI1, PIK3CA, PIK3CB, PIK3CD, PIK3CG, PIK3R3, PIK3R4, PIK3R5, PIK3R6, PIK3R1, PIK3R2, SMAD1, SMAD4, SMAD5, SMAD6, SMAD7, SMAD9, SMAD2, SMAD3, MAPK1, MAPK3, MAPK11, MAPK12, MAPK13, MAPK14, MAPK8, MAPK9, MAPK10, EPHB2, FGF2, HIF1A, EPAS1, HIF3A, ARNT, ARNT2, BMAL1, PC, PRRT2, PRKCA, PRKCB, PRKCD, PRKCE, PRKCG, PRKCH, PRKCI, PRKCQ, PRKCZ, PRKD3

Caption: EMT process and signaling pathway. During EMT, tubular epithelial cells turn off the expression of adhesion molecules (E-cadherin, claudins and cytokeratins), and upregulate mesenchymal markers such as vimentin (VIM), fibronectin (FN), α-SMA, and fibroblast-specific protein-1 (FSP1). Subsequently, they undergo a reorganization of the cytoskeleton and a change in their morphology. The transition process from epithelial to mesenchymal phenotype is gradual and it involves intermediate morphological changes []. Degradation of the tubular basement membrane and migration of the transformed epithelial cells into the interstitium complete the EMT. The table at the bottom summarizes the main EMT triggers and the signaling pathways that they activate.
Paper: Impact of heparanase on renal fibrosis. Valentina Masola, et al. J Transl Med. 2015;13:181. PMC4467599, F1
Pathway figure: EMT process and signaling pathway
